CUB1 (SGD:S000006181)
GO-CAM causal activity model. Organism: Saccharomyces cerevisiae S288C.

Annotated activities:
- CUB1 has no recorded molecular function [GO_REF:0000015]
- CUB1 has no recorded biological process [GO_REF:0000015]
Other statements:
- CUB1 (located in cytoplasm) [PMID 14562095]
- CUB1 (located in nucleus) [PMID 14562095]